Regulation of Mammalian Ste20 (Mst) kinases
Regulation of Mammalian Ste20 (Mst) kinases. Sonali J. Rawat, et al. Trends Biochem Sci. ;40(3):149-156. PMC4340714, F1

(A) In Drosophila, Ex, Mer and Kibra upon activation by Fat, activate Hpo-Sav complex. Activated Hpo-Sav complex phosphorylates and activates Wts-Mts complex. Activated Wt-Mts phosphorylates Yki, leading to its cytoplasmic retention and inactivation. In the absence of Hpo signaling, Yki binds transcription factor Sd and promotes cell proliferation and inhibition of apoptosis. (B) In mammals, Merlin interaction with Lats leads to recruitment of Lats to the plasma membrane. At the plasma membrane Lats is phosphorylated and activated by Mst. Activated Lats phosphorylates Yap leading to its inactivation and cytoplasmic retention. Pointed arrowheads indicate activation and blunted ends indicate inhibition. Solid lines indicate direct interaction while dashed lines indicate unknown mechanism.

Automatic matches of the figure's words to Drosophila melanogaster gene names (unchecked): Mer, kibra, hpo, sav, wts, mats, yki, sd, mst
